Decrease in androgen receptor activity leading to Leydig cell tumors (in rat)
Adverse outcome pathway 111, AOP-Wiki. Short name: Decreased AR activity- Leydig cell tumors

Abstract:
This putative adverse outcome pathway (AOP) outlines potential key events leading to a tumor outcome in standard carcinogenicity models. This information is based largely on modes of action described previously in cited literature sources and is intended as a resource template for AOP development and data organization. Presentation in this Wiki does not indicate EPA acceptance of a particular pathway for a given reference agent, only that the information has been proposed in some manner. In addition, this putative AOP relates to the model species indicated and does not directly address issues of human relevance.

Events in order:
1. Molecular initiating event: Decrease, androgen receptor activation [tissue level]
2. Key event: Decreased, Testosterone binding to androgen receptor (hypothalamus) [molecular level]
3. Key event: Increased, Luteinizing hormone (LH) [tissue level]
4. Key event: Increase, Hyperplasia (Leydig cells) [cellular level]
5. Adverse outcome: Increase, Leydig cell tumors [cellular level]

Causal links:
- Decrease, androgen receptor activation leads to Decreased, Testosterone binding to androgen receptor (hypothalamus) (adjacent)
- Decreased, Testosterone binding to androgen receptor (hypothalamus) leads to Increased, Luteinizing hormone (LH) (adjacent)
- Increased, Luteinizing hormone (LH) leads to Increase, Hyperplasia (Leydig cells) (adjacent)
- Increase, Hyperplasia (Leydig cells) leads to Increase, Leydig cell tumors (adjacent)

Taxa (evidence): Rattus norvegicus
Sex: Male

References:
Cook, J. C., Klinefelter, G. R., Hardisty, J. F., Sharpe, R. M., & Foster, P. M. (1999). Rodent Leydig cell tumorigenesis: a review of the physiology, pathology, mechanisms, and relevance to humans. Crit Rev Toxicol, 29(2), 169-261. doi: 10.1080/10408449991349203